Lamb3 (MGI:MGI:99915)
GO-CAM causal activity model. Organism: Mus musculus.

Annotated activities:
- Lamb3 acts causally upstream of or within brown fat cell differentiation (results in acquisition of features of adipocyte) [PMID 18492766]
Other statements:
- Lamb3 (located in basement membrane (part of embryo)) [PMID 18757743]
- Lamb3 (located in basement membrane (part of skin)) [PMID 8012114]
- Lamb3 (located in basement membrane) [PMID 9264260]
- Lamb3 (part of laminin-332 trimer) [PMID 9264260]